EC 1.1.1.154: ureidoglycolate dehydrogenase [NAD(P)+] (BRENDA)
Reaction: (S)-ureidoglycolate + NAD(P)+ = N-carbamoyl-2-oxoglycine + NAD(P)H + H+
Class: Oxidoreductases > Acting on the CH-OH group of donors > With NAD+ or NADP+ as acceptor
Synonyms: (S)-ureidoglycolate dehydrogenase, AllD, S-ureidoglycolate dehydrogenase, ureidoglycolate dehydrogenase
KEGG pathways: Microbial metabolism in diverse environments; Purine metabolism
MetaCyc pathways: allantoin degradation IV (anaerobic)
BRENDA pathways: allantoin degradation

Protein:
- Arthrobacter allantoicus, Escherichia coli [Van der Drift 1971, Rothe 2013]

Natural substrates and products:
- (S)-ureidoglycolate + NAD(P)+ => oxalureate + NAD(P)H (strong substrate specificity, involved in the degradation of allantoin to glyoxylate in microbes and lower animals); Arthrobacter allantoicus [Van der Drift 1971]

Substrates and products:
- (R,S)-ureidoglycolate + NAD+ <=> oxalureate + NADH + H+; Arthrobacter allantoicus [Van der Drift 1971]
- (S)-ureidoglycolate + NAD+ -> oxalureate + NADH; Escherichia coli [Rothe 2013]

Cofactors:
- NAD+; Arthrobacter allantoicus [Van der Drift 1971]
- NADH; Escherichia coli [Rothe 2013]
- NADP+; Arthrobacter allantoicus [Van der Drift 1971]

Inhibitors (-):
- glycolate (18% inhibition at 17 mM); Arthrobacter allantoicus [Van der Drift 1971]
- glyoxylate (non-competitive inhibition, Ki: 83 mM); Arthrobacter allantoicus [Van der Drift 1971]
- L-lactate (10% inhibition at 17 mM); Arthrobacter allantoicus [Van der Drift 1971]
- Zn2+ (40% inhibition at 0.5 mM); Arthrobacter allantoicus [Van der Drift 1971]

KM:
- 0.1 mM for NADP+; Arthrobacter allantoicus [Van der Drift 1971]
- 0.37 mM for NAD+ (mutant D141E, pH 8.1, 30°C); Escherichia coli [Rothe 2013]
- 0.52 mM for NAD+ (mutant D141A, pH 8.1, 30°C); Escherichia coli [Rothe 2013]
- 0.56 mM for NAD+ (wild-type, pH 8.1, 30°C); Escherichia coli [Rothe 2013]
- 0.65 mM for NAD+ (mutant H44A, pH 8.1, 30°C); Escherichia coli [Rothe 2013]
- 0.81 mM for NAD+ (mutant D141N, pH 8.1, 30°C); Escherichia coli [Rothe 2013]
- 0.93 mM for NAD+ (mutant M251A, pH 8.1, 30°C); Escherichia coli [Rothe 2013]
- 1.06 mM for (S)-ureidoglycolate (wild-type, pH 8.1, 30°C); Escherichia coli [Rothe 2013]
- 1.26 mM for NAD+ (mutant Y52F, pH 8.1, 30°C); Escherichia coli [Rothe 2013]
- 1.39 mM for NAD+ (mutant S140A, pH 8.1, 30°C); Escherichia coli [Rothe 2013]
- 1.49 mM for NAD+ (mutant R259A, pH 8.1, 30°C); Escherichia coli [Rothe 2013]
- 10.75 mM for (S)-ureidoglycolate (mutant S43A, pH 8.1, 30°C); Escherichia coli [Rothe 2013]
- 11.47 mM for (S)-ureidoglycolate (mutant R259A, pH 8.1, 30°C); Escherichia coli [Rothe 2013]
- 12.38 mM for (S)-ureidoglycolate (mutant S140A, pH 8.1, 30°C); Escherichia coli [Rothe 2013]
- 13.15 mM for (S)-ureidoglycolate (mutant M251A, pH 8.1, 30°C); Escherichia coli [Rothe 2013]
- 14.13 mM for (S)-ureidoglycolate (mutant D141E, pH 8.1, 30°C); Escherichia coli [Rothe 2013]
- 16.82 mM for (S)-ureidoglycolate (mutant Y52F, pH 8.1, 30°C); Escherichia coli [Rothe 2013]
- 16.94 mM for (S)-ureidoglycolate (mutant H44A, pH 8.1, 30°C); Escherichia coli [Rothe 2013]
- 2.16 mM for NAD+; Arthrobacter allantoicus [Van der Drift 1971]
- 2.28 mM for NAD+ (mutant S43A, pH 8.1, 30°C); Escherichia coli [Rothe 2013]
- 5.27 mM for (S)-ureidoglycolate (mutant D141A, pH 8.1, 30°C); Escherichia coli [Rothe 2013]
- 5.87 mM for (S)-ureidoglycolate (mutant D141N, pH 8.1, 30°C); Escherichia coli [Rothe 2013]
- 9.1 mM for (R,S)-ureidoglycolate; Arthrobacter allantoicus [Van der Drift 1971]

kcat:
- 0.02 s-1 for NAD+ (mutant S140A, pH 8.1, 30°C); Escherichia coli [Rothe 2013]
- 0.87 s-1 for NAD+ (mutant D141E, pH 8.1, 30°C); Escherichia coli [Rothe 2013]
- 1.03 s-1 for NAD+ (mutant H44A, pH 8.1, 30°C); Escherichia coli [Rothe 2013]
- 1.06 s-1 for NAD+ (mutant D141A, pH 8.1, 30°C); Escherichia coli [Rothe 2013]
- 1.29 s-1 for (S)-ureidoglycolate (mutant S140A, pH 8.1, 30°C); Escherichia coli [Rothe 2013]
- 1.37 s-1 for (S)-ureidoglycolate (mutant S43A, pH 8.1, 30°C); Escherichia coli [Rothe 2013]
- 1.47 s-1 for NAD+ (mutant D141N, pH 8.1, 30°C); Escherichia coli [Rothe 2013]
- 1.62 s-1 for (S)-ureidoglycolate (mutant D141A, pH 8.1, 30°C); Escherichia coli [Rothe 2013]
- 1.67 s-1 for (S)-ureidoglycolate (mutant D141E, pH 8.1, 30°C); Escherichia coli [Rothe 2013]
- 1.76 s-1 for (S)-ureidoglycolate (mutant H44A, pH 8.1, 30°C); Escherichia coli [Rothe 2013]
- 1.9 s-1 for NAD+ (mutant Y52F, pH 8.1, 30°C); Escherichia coli [Rothe 2013]
- 1.92 s-1 for (S)-ureidoglycolate (mutant Y52F, pH 8.1, 30°C); Escherichia coli [Rothe 2013]
- 1.97 s-1 for (S)-ureidoglycolate (mutant D141N, pH 8.1, 30°C); Escherichia coli [Rothe 2013]
- 11.98 s-1 for (S)-ureidoglycolate (mutant R259A, pH 8.1, 30°C); Escherichia coli [Rothe 2013]
- 2.51 s-1 for NAD+ (mutant S43A, pH 8.1, 30°C); Escherichia coli [Rothe 2013]
- 30.65 s-1 for NAD+ (mutant M251A, pH 8.1, 30°C); Escherichia coli [Rothe 2013]
- 45.98 s-1 for (S)-ureidoglycolate (mutant M251A, pH 8.1, 30°C); Escherichia coli [Rothe 2013]
- 57 s-1 for (S)-ureidoglycolate (wild-type, pH 8.1, 30°C); Escherichia coli [Rothe 2013]
- 62 s-1 for NAD+ (wild-type, pH 8.1, 30°C); Escherichia coli [Rothe 2013]
- 9.29 s-1 for NAD+ (mutant R259A, pH 8.1, 30°C); Escherichia coli [Rothe 2013]

kcat/KM:
- 0.01 mM-1 s-1 for NAD+ (mutant S140A, pH 8.1, 30°C); Escherichia coli [Rothe 2013]
- 0.1 mM-1 s-1 for (S)-ureidoglycolate (mutant H44A, pH 8.1, 30°C); Escherichia coli [Rothe 2013]
- 0.1 mM-1 s-1 for (S)-ureidoglycolate (mutant S140A, pH 8.1, 30°C); Escherichia coli [Rothe 2013]
- 0.11 mM-1 s-1 for (S)-ureidoglycolate (mutant Y52F, pH 8.1, 30°C); Escherichia coli [Rothe 2013]
- 0.12 mM-1 s-1 for (S)-ureidoglycolate (mutant D141E, pH 8.1, 30°C); Escherichia coli [Rothe 2013]
- 0.13 mM-1 s-1 for (S)-ureidoglycolate (mutant S43A, pH 8.1, 30°C); Escherichia coli [Rothe 2013]
- 0.31 mM-1 s-1 for (S)-ureidoglycolate (mutant D141A, pH 8.1, 30°C); Escherichia coli [Rothe 2013]
- 0.34 mM-1 s-1 for (S)-ureidoglycolate (mutant D141N, pH 8.1, 30°C); Escherichia coli [Rothe 2013]
- 1.04 mM-1 s-1 for (S)-ureidoglycolate (mutant R259A, pH 8.1, 30°C); Escherichia coli [Rothe 2013]
- 1.1 mM-1 s-1 for NAD+ (mutant S43A, pH 8.1, 30°C); Escherichia coli [Rothe 2013]
- 1.51 mM-1 s-1 for NAD+ (mutant Y52F, pH 8.1, 30°C); Escherichia coli [Rothe 2013]
- 1.6 mM-1 s-1 for NAD+ (mutant H44A, pH 8.1, 30°C); Escherichia coli [Rothe 2013]
- 1.81 mM-1 s-1 for NAD+ (mutant D141N, pH 8.1, 30°C); Escherichia coli [Rothe 2013]
- 110 mM-1 s-1 for NAD+ (wild-type, pH 8.1, 30°C); Escherichia coli [Rothe 2013]
- 2.04 mM-1 s-1 for NAD+ (mutant D141A, pH 8.1, 30°C); Escherichia coli [Rothe 2013]
- 2.35 mM-1 s-1 for NAD+ (mutant D141E, pH 8.1, 30°C); Escherichia coli [Rothe 2013]
- 3.49 mM-1 s-1 for (S)-ureidoglycolate (mutant M251A, pH 8.1, 30°C); Escherichia coli [Rothe 2013]
- 32.9 mM-1 s-1 for NAD+ (mutant M251A, pH 8.1, 30°C); Escherichia coli [Rothe 2013]
- 54 mM-1 s-1 for (S)-ureidoglycolate (wild-type, pH 8.1, 30°C); Escherichia coli [Rothe 2013]
- 6.23 mM-1 s-1 for NAD+ (mutant R259A, pH 8.1, 30°C); Escherichia coli [Rothe 2013]

Specific activity:
- 10.6 µmol/min/mg; Arthrobacter allantoicus [Van der Drift 1971]

Source tissue:
- cell culture; Arthrobacter allantoicus [Van der Drift 1971]

Variants:
- D141A (Km ((S)-ureidoglycolate) increased, kcat (S-ureidoglycolate) or (NAD+) decreased compared to wild-type, Km (NAD+) similar to wo wild-type); Escherichia coli [Rothe 2013]
- D141E (Km ((S)-ureidoglycolate) increased, kcat ((S)-ureidoglycolate) or (NAD+) decreased compared to wild-type, Km (NAD+) decreased compared to wild-type); Escherichia coli [Rothe 2013]
- D141N (Km ((S)-ureidoglycolate) or (NAD+) increased, kcat ((S)-ureidoglycolate) or (NAD+) decreased compared to wild-type); Escherichia coli [Rothe 2013]
- H116A (mutant(S)-ureidoglycolate shows no activity); Escherichia coli [Rothe 2013]
- H44A (Km ((S)-ureidoglycolate) increased, kcat (S-ureidoglycolate) or (NAD+) decreased compared to wild-type, Km (NAD+) equal to wild-type); Escherichia coli [Rothe 2013]
- M251A (Km ((S)-ureidoglycolate) or (NAD+) increased, kcat ((S)-ureidoglycolate) or (NAD+) decreased compared to wild-type); Escherichia coli [Rothe 2013]
- R259A (Km ((S)-ureidoglycolate) or (NAD+) increased, kcat ((S)-ureidoglycolate) or (NAD+) decreased compared to wild-type); Escherichia coli [Rothe 2013]
- R48A (Km ((S)-ureidoglycolate) or (NAD+) increased, kcat ((S)-ureidoglycolate) or (NAD+) decreased compared to wild-type); Escherichia coli [Rothe 2013]
- S140A (Km ((S)-ureidoglycolate) or (NAD+) increased, kcat ((S)-ureidoglycolate) or (NAD+) decreased compared to wild-type); Escherichia coli [Rothe 2013]
- S43A (Km ((S)-ureidoglycolate) or (NAD+) increased, kcat ((S)-ureidoglycolate) or (NAD+) decreased compared to wild-type); Escherichia coli [Rothe 2013]
- Y52F (Km ((S)-ureidoglycolate) or (NAD+) increased, kcat ((S)-ureidoglycolate) or (NAD+) decreased compared to wild-type); Escherichia coli [Rothe 2013]

Subunits:
- dimer (gel filtration); Escherichia coli [Rothe 2013]

pH optimum:
- 8-8.4 (sensitive to ionic strength); Arthrobacter allantoicus [Van der Drift 1971]
- 8.1 (assay at); Escherichia coli [Rothe 2013]

Temperature optimum:
- 30 °C (assay at); Escherichia coli [Rothe 2013]

pH stability:
- 6 (decrease of activity below); Arthrobacter allantoicus [Van der Drift 1971]

Thermal stability:
- 30 °C (unstable above); Arthrobacter allantoicus [Van der Drift 1971]

Stability:
- incubation with 30% glycerol at 4°C for 3 h stabilizes activity; Arthrobacter allantoicus [Van der Drift 1971]

Crystal structure:
- crystal structure of AllD in its apo form is determined at 2.13 A resolution, as well as a binary complex at 1.64 A resolution with the NADH cofactor, and a ternary complex at 1.77 A resolution with NADH and glyoxylate, a product yielded from the spontaneous degradation of oxalurate; Escherichia coli [Rothe 2013]

Cloning:
- expresed as a His-tagged fusion protein in Escherichia coli; Escherichia coli [Rothe 2013]

Purification:
- partial; Arthrobacter allantoicus [Van der Drift 1971]

Names used:
- (S)-ureidoglycolate dehydrogenase; Escherichia coli [Rothe 2013]
- AllD; Escherichia coli [Rothe 2013]

References:
[Van der Drift 1971] Van der Drift, C.; van Helvoort, P.E.M.; Vogels, G.D. S-ureidoglycolate dehydrogenase: Purification and properties (1971), Arch. Biochem. Biophys., 145, 465-469.
[Rothe 2013] Rothe, M.; Alpert, C.; Loh, G.; Blaut, M. Novel insights into E. colis hexuronate metabolism: KduI facilitates the conversion of galacturonate and glucuronate under osmotic stress conditions (2013), PLoS ONE, 8, e56906.